Organism: Arabidopsis thaliana
Source: iPTMnet
Note: the organism is that of the substrates

Substrates (phosphorylation sites) (2):
- CAK4 (CDK-activating kinase 4): S162 (UniProt); T168 (UniProt); PMID 15486101
- CDKD1;3 (cyclin-dependent kinase D1;3): S161 (UniProt); T167 (UniProt); PMID 15486101

Enzyme: CAK
